Superoxides
organism not stated, Comparative Toxicogenomics Database, MeSH D013481

Superoxides affects the susceptibility to protein:
- PRODH (PMID 16619034)

Interactions in context:
- 2-(4-morpholinyl)-8-phenyl-4H-1-benzopyran-4-one inhibits the reaction [AGT protein modified form results in increased chemical synthesis of Superoxides] (PMID 18314486)
- AGT protein alternative form results in increased abundance of Superoxides (PMID 9024144)
- AGT protein modified form results in increased chemical synthesis of Superoxides (PMID 12871831, 18314486, 20596034)
- AGT protein results in increased abundance of Superoxides (PMID 16971501, 17272743)
- boldine inhibits the reaction [AGT protein modified form results in increased secretion of Superoxides] (PMID 15944212)
- boldine methine inhibits the reaction [AGT protein modified form results in increased secretion of Superoxides] (PMID 15944212)
- candesartan inhibits the reaction [AGT protein modified form results in increased chemical synthesis of Superoxides] (PMID 18314486)
- CAT protein inhibits the reaction [AGT protein modified form results in increased chemical synthesis of Superoxides] (PMID 18314486)
- imisopasem manganese inhibits the reaction [AGT protein modified form results in increased chemical synthesis of Superoxides] (PMID 12871831)
- polyethylene glycol-superoxide dismutase inhibits the reaction [AGT protein modified form results in increased chemical synthesis of Superoxides] (PMID 18314486)
- secoboldine inhibits the reaction [AGT protein modified form results in increased secretion of Superoxides] (PMID 15944212)
- APEX1 protein inhibits the reaction [Miconazole results in increased abundance of Superoxides] (PMID 22262564)
- CAT protein results in increased metabolism of Superoxides (PMID 16424399)
- acetovanillone inhibits the reaction [EDN1 protein results in increased abundance of Superoxides] (PMID 12600921)
- [Atrasentan binds to and results in decreased activity of EDNRA protein] inhibits the reaction [EDN1 protein results in increased abundance of Superoxides] (PMID 12600921)
- diphenyleneiodonium inhibits the reaction [EDN1 protein results in increased abundance of Superoxides] (PMID 12600921)
- EDN1 protein results in increased abundance of Superoxides (PMID 12600921, 15302986)
- Hydralazine inhibits the reaction [EDN1 protein results in increased abundance of Superoxides] (PMID 15302986)
- olmesartan inhibits the reaction [EDN1 protein results in increased abundance of Superoxides] (PMID 15302986)
- HMOX1 protein results in decreased abundance of Superoxides (PMID 15821039)
- [Hypoxanthine co-treated with HTT protein] results in increased abundance of Superoxides (PMID 7491977)
- [Resveratrol co-treated with INS protein] results in decreased abundance of Superoxides (PMID 20828608)
- [LTF protein binds to Copper] promotes the reaction [LTF protein binds to Superoxides] (PMID 17919719)
- [LTF protein binds to Iron] promotes the reaction [LTF protein binds to Superoxides] (PMID 17919719)
- [LTF protein binds to Manganese] promotes the reaction [LTF protein binds to Superoxides] (PMID 17919719)
- LTF protein binds to Superoxides (PMID 17919719)
- [LTF protein binds to Zinc] promotes the reaction [LTF protein binds to Superoxides] (PMID 17919719)
- diphenyliodonium inhibits the reaction [Paraquat promotes the reaction [NOS1 protein affects the secretion of Superoxides]] (PMID 11113575)
- Paraquat promotes the reaction [NOS1 protein affects the secretion of Superoxides] (PMID 11113575)
- [Glucose affects the activity of NOS3 protein] which results in increased chemical synthesis of Superoxides (PMID 11901190)
- [Glucose results in increased chemical synthesis of Superoxides] which results in decreased expression of NOS3 (PMID 15490108)
- NOS3 protein inhibits the reaction [Desoxycorticosterone results in increased abundance of Superoxides] (PMID 11834524)
- NOS3 protein results in decreased abundance of Superoxides (PMID 12600921)
- NOS3 protein results in increased abundance of Superoxides (PMID 12489993)
- [Peroxynitrous Acid affects the activity of NOS3 protein] which results in increased chemical synthesis of Superoxides (PMID 11901190)
- Superoxides affects the reaction [Nitric Oxide results in decreased activity of NOS3 protein] (PMID 12489993)
- [Dicumarol results in decreased activity of NQO1 protein] which results in increased abundance of Superoxides (PMID 15240547)
- PGF protein results in increased abundance of Superoxides (PMID 19571580)
- POR protein results in increased chemical synthesis of Superoxides (PMID 27558805)
- [PTGS2 protein results in increased abundance of Prostaglandins] which results in increased abundance of Superoxides (PMID 11118808)
- [Carbonyl Cyanide m-Chlorophenyl Hydrazone results in decreased abundance of Superoxides] inhibits the reaction [Glucose results in increased expression of SERPINE1 mRNA] (PMID 11050244)
- [manganese(III)-tetrakis(4-benzoic acid)porphyrin results in decreased abundance of Superoxides] inhibits the reaction [Glucose results in increased expression of SERPINE1 mRNA] (PMID 11050244)
- [Thenoyltrifluoroacetone results in decreased abundance of Superoxides] inhibits the reaction [Glucose results in increased expression of SERPINE1 mRNA] (PMID 11050244)
- SOD1 protein results in decreased abundance of Superoxides (PMID 16008523)
- SOD1 protein results in increased metabolism of Superoxides (PMID 11861405, 15749379, 18480265)
- [SOD1 protein results in increased metabolism of Superoxides] which results in increased abundance of Hydrogen Peroxide (PMID 18480265)
- [SOD1 protein results in increased metabolism of Superoxides] which results in increased chemical synthesis of Hydrogen Peroxide (PMID 11861405)
- [SOD1 protein results in increased metabolism of Superoxides] which results in increased chemical synthesis of Oxygen (PMID 11861405)
- SOD2 protein affects the abundance of Superoxides (PMID 11283936)
- SOD2 protein affects the susceptibility to Superoxides (PMID 20800516)
- SOD2 protein inhibits the reaction [Desoxycorticosterone results in increased abundance of Superoxides] (PMID 11834524)
- SOD2 protein results in decreased abundance of Superoxides (PMID 11297530, 12489993, 12600921)
- [SOD2 protein results in decreased abundance of Superoxides] which results in decreased oxidation of dihydroethidium (PMID 16910777)
- SOD2 protein results in increased metabolism of Superoxides (PMID 15964507, 16619034, 17895890)
- [SOD2 protein results in increased metabolism of Superoxides] which results in decreased abundance of Reactive Oxygen Species (PMID 17895890)
- [SOD2 protein results in increased metabolism of Superoxides] which results in increased chemical synthesis of Hydrogen Peroxide (PMID 16570159, 16619034, 16910777)
- SOD2 protein results in increased reduction of Superoxides (PMID 10942521)
- [SOD2 protein results in increased reduction of Superoxides] which results in increased chemical synthesis of Hydrogen Peroxide (PMID 10942521)
- [Glucose results in increased chemical synthesis of Superoxides] which results in decreased phosphorylation of SP1 protein (PMID 11696579)
- [Glucose results in increased chemical synthesis of Superoxides] which results in increased O-linked glycosylation of SP1 protein (PMID 11696579)
- [Carbonyl Cyanide m-Chlorophenyl Hydrazone results in decreased abundance of Superoxides] inhibits the reaction [Glucose results in increased expression of TGFB1 mRNA] (PMID 11050244)
- [manganese(III)-tetrakis(4-benzoic acid)porphyrin results in decreased abundance of Superoxides] inhibits the reaction [Glucose results in increased expression of TGFB1 mRNA] (PMID 11050244)
- [Thenoyltrifluoroacetone results in decreased abundance of Superoxides] inhibits the reaction [Glucose results in increased expression of TGFB1 mRNA] (PMID 11050244)
- [Glucose co-treated with TNF protein] results in increased chemical synthesis of Superoxides (PMID 19136606)
- TNF protein results in increased chemical synthesis of Superoxides (PMID 19136606)
- TYR protein results in increased abundance of Superoxides (PMID 15885091)
- [Ethanol results in increased activity of XDH protein] which results in increased abundance of Superoxides (PMID 11173977)
- [NAD results in increased activity of XDH protein] which results in increased abundance of Superoxides (PMID 11173977)
- XDH protein alternative form results in increased chemical synthesis of Superoxides (PMID 19231354)

Effects on cell and tissue processes:
- [1,2-Dihydroxybenzene-3,5-Disulfonic Acid Disodium Salt results in decreased activity of Superoxides] inhibits the reaction [[[[IL1B protein co-treated with TNF protein co-treated with IFNG protein co-treated with Lipopolysaccharides] results in increased expression of NOS2 protein] which results in increased abundance of Nitric Oxide] which results in increased apoptotic process], in Megakaryocytes, Cell Line (PMID 10828028)
- [balsalazide results in increased cellular oxidant detoxification] which results in decreased abundance of Superoxides (PMID 9825118)
- [Mesalamine results in increased cellular oxidant detoxification] which results in decreased abundance of Superoxides (PMID 9825118)
- [Sulfasalazine results in increased cellular oxidant detoxification] which results in decreased abundance of Superoxides (PMID 9825118)
- Superoxides results in decreased positive regulation of hydrogen peroxide biosynthetic process, in Mast Cells (PMID 19467708)
- [2-chloroethyl ethyl sulfide results in increased positive regulation of reactive oxygen species biosynthetic process] which results in increased abundance of Superoxides (PMID 32142722)
- Superoxides results in increased positive regulation of store-operated calcium channel activity, in Mast Cells (PMID 19467708)
- [[oxovanadium IV binds to Hydrazines] which binds to Superoxides] which results in increased removal of superoxide radicals (PMID 19912066)
